Pkhd1l1 (MGI:MGI:2183153)
Organism: Mus musculus
Type: Gene Ontology causal activity model

Annotated activities:
- Pkhd1l1 acts causally upstream of or within sensory perception of sound [mutant phenotype: PMID 31444330]
- Pkhd1l1 has no recorded molecular function [no data found: GO_REF:0000015]
Other statements:
- Pkhd1l1 (located in stereocilium coat (part of cochlea; part of cochlear outer hair cell)) [direct assay: PMID 31444330]
- Pkhd1l1 (located in stereocilium tip (part of cochlear outer hair cell; part of cochlea)) [direct assay: PMID 31444330]